Epigenetic modification and BRAF gene mutation in thyroid carcinoma
Epigenetic modification and BRAF gene mutation in thyroid carcinoma. Guo Huang, et al. Cancer Cell Int. 2021;21:687. PMC8684614, F5

Histone modification inhibitors and BRAF inhibitors in thyroid cancer. The combination of Dabrafenib and Tazemetostat inhibits c-Myc and EZH2 protein activity through H3K27me3 deacetylating, promoting the apoptosis of BRAFV600E mutant PTC cells. PLX4032 and AZD6244 increase the histone acetylene of NIS promoters, leading to apoptosis of thyroid cancer cells. Dihydroxamic acid and VA can increase the expression of HP1β by activating the Notch signaling pathway, increasing the expression of cyclin-dependent kinase inhibitor P21, and decreasing cyclin D1, which inhibits the growth of TC cells. HDACi combined PLX472, PD0325901 and atzolizumab inhibited PD-L1 expression for the treatment of BRAF mutations in thyroid cancer cell immunotherapy. BRAF mutations inhibit H3K9 acetylation of TTF-1 and promoting acetylation of H3K27ac in PLXNC1 then promote the proliferation of thyroid cancer cells

Automatic matches of the figure's words to Homo sapiens gene names (unchecked): NOTCH1, NOTCH2, NOTCH3, NOTCH4, CDKN1A, TCEAL1, NSG1, H3P16, BRAF, CD274, HDAC1, HDAC2, HDAC3, HDAC8, NKX2-1, TTF1, EZH2, SLC5A5
